L-tryptophan biosynthesis in Francisella tularensis subsp. novicida (strain ATCC 15482 / CCUG 33449 / U112)

Class: Amino-acid biosynthesis

Sub-pathway: L-tryptophan from chorismate
Step 2 of 5: Anthranilate phosphoribosyltransferase, gene trpD (FTN_1776), UniProt A0Q8R1, EC 2.4.2.18
  N-(5-phospho-beta-D-ribosyl)anthranilate + diphosphate = 5-phospho-alpha-D-ribose 1-diphosphate + anthranilate [RHEA:11768]
  Cofactors: Mg(2+)
  Function: Catalyzes the transfer of the phosphoribosyl group of 5-phosphorylribose-1-pyrophosphate (PRPP) to anthranilate to yield N-(5'-phosphoribosyl)-anthranilate (PRA).
  Evidence for the pathway: by sequence model
Step 5 of 5: Tryptophan synthase beta chain, gene trpB (FTN_1739), UniProt A0Q8M6, EC 4.2.1.20
  (1S,2R)-1-C-(indol-3-yl)glycerol 3-phosphate + L-serine = D-glyceraldehyde 3-phosphate + L-tryptophan + H2O [RHEA:10532]
  Cofactors: pyridoxal 5'-phosphate
  Function: The beta subunit is responsible for the synthesis of L-tryptophan from indole and L-serine.
  Evidence for the pathway: by sequence model
